Pathway: IMP biosynthesis via de novo pathway
Organism: Clostridium botulinum (strain 657 / Type Ba4)

Class: Purine metabolism

Sub-pathway: 5-amino-1-(5-phospho-D-ribosyl)imidazole from N(2)-formyl-N(1)-(5-phospho-D-ribosyl)glycinamide
Step 2 of 2: Phosphoribosylformylglycinamidine cyclo-ligase, gene purM (CLJ_B3130), UniProt C3L2V1, EC 6.3.3.1
  2-formamido-N(1)-(5-O-phospho-beta-D-ribosyl)acetamidine + ATP = 5-amino-1-(5-phospho-beta-D-ribosyl)imidazole + ADP + phosphate + H(+) [RHEA:23032]
  Location: Cytoplasm
  Evidence for the pathway: by sequence model

Sub-pathway: 5-amino-1-(5-phospho-D-ribosyl)imidazole-4-carboxamide from 5-amino-1-(5-phospho-D-ribosyl)imidazole-4-carboxylate
Step 1 of 2: Phosphoribosylaminoimidazole-succinocarboxamide synthase, gene purC (CLJ_B3132), UniProt C3L2V3, EC 6.3.2.6
  5-amino-1-(5-phospho-D-ribosyl)imidazole-4-carboxylate + L-aspartate + ATP = (2S)-2-[5-amino-1-(5-phospho-beta-D-ribosyl)imidazole-4-carboxamido]succinate + ADP + phosphate + 2 H(+) [RHEA:22628]
  Evidence for the pathway: by sequence model

Sub-pathway: 5-formamido-1-(5-phospho-D-ribosyl)imidazole-4-carboxamide from 5-amino-1-(5-phospho-D-ribosyl)imidazole-4-carboxamide (10-formyl THF route)
Step 1 of 1: Bifunctional purine biosynthesis protein PurH, gene purH (CLJ_B3128), UniProt C3L2U9, EC 2.1.2.3, 3.5.4.10
  (6R)-10-formyltetrahydrofolate + 5-amino-1-(5-phospho-beta-D-ribosyl)imidazole-4-carboxamide = 5-formamido-1-(5-phospho-D-ribosyl)imidazole-4-carboxamide + (6S)-5,6,7,8-tetrahydrofolate [RHEA:22192]
  IMP + H2O = 5-formamido-1-(5-phospho-D-ribosyl)imidazole-4-carboxamide [RHEA:18445]
  Evidence for the pathway: by sequence model

Sub-pathway: IMP from 5-formamido-1-(5-phospho-D-ribosyl)imidazole-4-carboxamide
Step 1 of 1: Bifunctional purine biosynthesis protein PurH, gene purH (CLJ_B3128), UniProt C3L2U9, EC 2.1.2.3, 3.5.4.10
  (6R)-10-formyltetrahydrofolate + 5-amino-1-(5-phospho-beta-D-ribosyl)imidazole-4-carboxamide = 5-formamido-1-(5-phospho-D-ribosyl)imidazole-4-carboxamide + (6S)-5,6,7,8-tetrahydrofolate [RHEA:22192]
  IMP + H2O = 5-formamido-1-(5-phospho-D-ribosyl)imidazole-4-carboxamide [RHEA:18445]
  Evidence for the pathway: by sequence model
